Text mining of the figure suggests these Homo sapiens genes: FH, DHFR, CHDH

Caption: The core of this metabolic network is the cell redoxstate expressed by the cytosolic NADP/NADPH ratio. This ratio regulates the transfer of reducing equivalents (H+) from the methylen-tetrahydro-folate (CH2-FH4) to methenyl-tetrahydro-folate (CH-FH4). This NADP-dependent reaction (generating NADPH) is a limiting step of the synthesis of purine ring required for the amplification of purine pools indispensable for G1-S transition. A fundamental role in the regulation of NADP/NADPH ratio is played by folate, whose anaerobic reduction to FH4 by dehydrofolate-reductase (DHFR) generates NADP, compensating the anaerobic restriction of this factor. Whatever the mechanism increasing cytosolic NADPH, including pyruvate, glutamine through the glutaminolytic pathway, or the inhibition of DHFR by an excess of FH4, the cytosolic NADPH increase has an inhibitory effect on cell recruitment into S, unless it is removed by the shuttle mechanisms, which discharge the cytosolic reducing equivalents onto the mitochondrial respiratory chain. This role of the shuttles accounts for the fact that the activity of the chain is crucial for the G1/S transition, which is impaired by a specific inhibitor like antimycin A or by anaerobiosis. A similar inhibition can be brought about out in air whenever the chain, although not inhibited, is saturated by reducing equivalents produced by oxidizable substrates of the Krebs cycle, mostly pyruvate. This inhibitory effect of pyruvate accounts for the crucial role of its disposal of by the reduction to lactate, and the consequent exportation into the environment, in hypoxia-adapted cancer cells in air (the aerobic glycolysis, traditionally named the Warburg's effect).
Paper: The complex metabolic network gearing the G1/S transition in leukemic stem cells: Hints to a rational use of antineoplastic agents. Theodora Stivarou, et al. Oncotarget. 2015 Oct 13;6(31):31985-31996. PMC4741654, S1
Pathway figure: The complex metabolic network gearing the G1/S transition in leukemic stem cells: Hints to a rational use of antineoplastic agents
